ACTG1P1 (Homo sapiens): relations recorded in Comparative Toxicogenomics Database

ACTG1P1 is affected by benzo[a]pyrene [PMID 32234424].